Canonical and non-canonical pathways of the NFKB signaling pathway
Interplay between proteasome inhibitors and NF-κB pathway in leukemia and lymphoma: a comprehensive review on challenges ahead of proteasome inhibitors. Mahdi Pakjoo, et al. Cell Commun Signal. 2024;22(NA). PMC10851565, F1

The canonical and non-canonical pathways of the NF-κB signaling pathway. This signaling pathway comprises three distinct routes: the canonical, non-canonical pathways and atypical pathway. In the canonical pathway, Toll-like receptors (TLRs), tumor necrosis factor receptors (TNFRs), and interleukin-1 receptors (IL-1Rs) are activated, leading to the phosphorylation and subsequent degradation of the inhibitory protein IκB. As a result, NF-κB is liberated from the complex with IκB and translocates to the nucleus. Conversely, the non-canonical pathway relies on the activation of the NF-κB2 (p100)/RelB complex by specific receptors such as B-cell activating factor receptor (BAFFR), CD40, and receptor activator of nuclear factor κB (RANK). This activation triggers a cascade of events, including the phosphorylation of NF-κB-inducing kinase (NIK), which in turn phosphorylates IKKα. Consequently, the p52-RelB heterodimer is activated and translocates to the nucleus. The activation of NF-κB signaling pathway exerts regulatory effects on various cellular processes by controlling the expression of cytokines, chemokines, and other genes. Several “atypical” pathways have been described, including radiation-induced NF-κB activation. NF-κB activation follows an atypical pathway, involving distinct phosphorylation events such as Tyr42 phosphorylation by Syk or Src family kinases, triggered by various stimuli. This leads to IκBα dissociation from the RelA/p50 dimer without proteasomal degradation. In the PEST domain, CKII phosphorylates IκBα at Ser293, promoting calpain-mediated degradation

Candidate Homo sapiens genes, from OCR of the figure and alias matching: IL1R1, TLR1, TLR2, TLR3, TLR4, TLR5, TLR6, TLR7, TLR8, TLR9, TLR10, CD40, TNFRSF13C, TNFRSF11A, NFKB1, ARHGEF7, ASCC1, H3P40, RELA, SYT1, GORASP1, WNK1, REL, CRK, MAPK14, MAPK1, AIMP2, GRAP2, AHSA1, POLDIP2, MAPK11, MAPK12, MAPK13, IKBKG, CHUK, IKBKB, IKBKE, TBK1, CSNK2A1, CSNK2A2, CSNK2B, CUX1, NFKB2, OAS3, PMEL, SART3, TPX2, SND1, ASCC2, FKBP4, GTF2H4, PMPCB, PSIP1, H3P42, RELB
